Reaction catalysed:
- sulfite + A + AMP + 2 H(+) = adenosine 5'-phosphosulfate + AH2
Rhea reactions: sulfite + A + AMP + 2 H(+) = adenosine 5'-phosphosulfate + AH2 (RHEA:24240)
Cofactors recorded on its proteins: FAD (1)

Swiss-Prot proteins (1 in 1 organisms):
- Megalodesulfovibrio gigas (strain ATCC 19364 / DSM 1382 / NCIMB 9332 / VKM B-1759) (Desulfovibrio gigas): aprA (T2G6Z9)

This is EC 1.8.99.2, adenylyl-sulfate reductase.
Class: Oxidoreductases (EC 1.-.-.-) > Acting on a sulfur group of donors (EC 1.8.-.-) > With other acceptors (EC 1.8.99.-)
Comments:
- Methylviologen can act as acceptor.
